# AgaR2 regulon

Organism: Pediococcus pentosaceus ATCC 25745
Source: RegPrecise 3
Regulator type: Transcription factor
Size: 8 genes in 1 operons
Method: comparative genomics reconstruction; positions are relative to the first gene's start codon

Regulated operons:
- gadF-LJ0015-gadV-gadW-gadE-agaR2-agaS-agaA. Site: AACTGGTACCAACCAGTT at -117 (score 5.6). Genes: gadF (PEPE_1761): Predicted galactosamine disaccharide-specific PTS, EIIA component (EC 2.7.1.69); LJ0015 (PEPE_1760): Conserved hypothetical protein; gadV (PEPE_1759): Predicted galactosamine disaccharide-specific PTS, EIIB component (EC 2.7.1.69); gadW (PEPE_1758): Predicted galactosamine disaccharide-specific PTS, EIIC component (EC 2.7.1.69); gadE (PEPE_1757): Predicted galactosamine disaccharide-specific PTS, EIID component (EC 2.7.1.69); agaR2 (PEPE_1756): N-acetylgalactosamine utilization transcriptional regulator AgaR2, GntR family; agaS (PEPE_1755): Galactosamine-6-phosphate isomerase (EC 5.3.1.-); agaA (PEPE_1754): N-acetylgalactosamine-6-phosphate deacetylase (EC 3.5.1.25).

Biological process: N-acetylgalactosamine utilization
Effector: N-acetylgalactosamine
Regulator family: GntR/Others
Regulator locus tag: PEPE_1756
Regulog: AgaR2 - Lactobacillaceae
